Relations of Homo sapiens NR1D2 in Comparative Toxicogenomics Database, through Pathway Commons
Gene-to-gene relations here were derived automatically, often by joining two papers through a shared chemical. They need not mean that one gene acts on the other.

NR1D2 has its expression controlled by NOG [PMID 27188386]; PIK3CA [PMID 20453058]; TP53 [PMID 15016801].
NR1D2 has its state changed by AQP7 [PMID 11972053, 32406909]; AQP9 [PMID 11972053, 19341753, 32406909]; AS3MT [PMID 28537708, 32406909]; CTSL [PMID 23968587, 32406909]; GSTO1 [PMID 16930657, 32406909]; PNP [PMID 12928150, 19248796, 32406909]; SLCO1B1 [PMID 16479312, 32406909].
NR1D2 is affected by 2,3,7,8-tetrachlorodibenzodioxine [PMID 29704546]; 4-phenylbutyric acid [PMID 14583596]; 5-fluorouracil; 8-Br-cAMP [PMID 22079614]; Arsenic [PMID 18414638]; CH-223191 [PMID 29704546]; Copper [PMID 20971185]; Delta(9)-tetrahydrocannabinol [PMID 16597638]; N(alpha)-methyl-L-tryptophan [PMID 31054353]; aflatoxin B1 [PMID 30157460]; aristolochic acid A [PMID 33212167]; arsenite(3-) [PMID 32406909]; avobenzone [PMID 31016361]; benzo[a]pyrene [PMID 15034205, 19770486, 20064835, 20127859, 21632981, 22228805 and 2 more]; bisphenol A [PMID 25594700, 29275510, 30816183, 35192832]; butanal [PMID 26079696]; carbamazepine [PMID 25979313]; chenodeoxycholic acid [PMID 31437187]; cisplatin [PMID 27392435]; cobalt dichloride [PMID 19376846]; copper(II) sulfate [PMID 19549813]; crocidolite asbestos [PMID 18687144]; cyclosporin A [PMID 20106945, 21632981, 25562108, 27989131]; dicrotophos [PMID 28302478]; dorsomorphin [PMID 27188386].
NR1D2 is affected by ethyl methanesulfonate [PMID 23649840]; formaldehyde [PMID 23649840]; geraniol [PMID 27683099]; leflunomide [PMID 28988120]; methyl methanesulfonate [PMID 23649840]; methylparaben [PMID 31745603]; motexafin gadolinium [PMID 16357179]; nickel atom [PMID 23195993]; niclosamide [PMID 36318118]; paracetamol [PMID 21420995, 29067470, 33387578]; pentanal [PMID 26079696]; phenobarbital [PMID 19159669]; propanal [PMID 26079696]; silicon dioxide [PMID 25895662]; sodium arsenite [PMID 19072884, 28595984, 34032870]; succimer [PMID 26378955]; sulforaphane [PMID 31838189]; sunitinib [PMID 31533062]; tamoxifen [PMID 14699072]; trichostatin A [PMID 26272509, 27188386]; tunicamycin [PMID 22378314]; valproic acid [PMID 17292431, 23179753, 23665938, 24935251, 25192806, 25979313 and 3 more]; zinc acetate [PMID 16357179].
NR1D2 is in a complex with G3BP1.